Enzyme: MAP2K6
Species: Cyprinus carpio
Database: iPTMnet
Note: the organism is that of the substrates

Substrates (phosphorylation sites) (2):
- mapk14a: T181 (UniProt); Y183 (UniProt); PMID 10880959
- LOC109066900 (mitogen-activated protein kinase 14B): T181 (UniProt); Y183 (UniProt); PMID 10880959
